Curated chemical-gene interactions, Comparative Toxicogenomics Database
Organism: Sus scrofa

The compound affects the expression of mRNA:
- ABCB1, CYP1A2, CYP2E1, CYP3A22, CYP3A29, SULT1A1 (PMID 26366864)

Compound: flunixin meglumine (MeSH C014558)
